Organism: multiple species (generic pathway)

Steps (the source gives no order; links and order are inferred where one step's product is used by another):

1. State transition
H2O + threonine → 2-oxobutanoate + NH3
Catalysed by: Threonine dehydratase
Leads to: step 2

2. State transition
pyruvate + 2-oxobutanoate → 2-aceto-2-hydroxy butyrate + CO2
Catalysed by: Acetolactate synthase
Where:
  Acetolactate synthase: family of Homo sapiens HACL2; Aquifex aeolicus VF5 ilvB; Arabidopsis thaliana ALS; Bacillus subtilis subsp. subtilis str. 168 alsS, ilvB; Bos taurus HACL2; Caenorhabditis briggsae A0AAE9JFR6; Caenorhabditis elegans T26C12.1; Canis lupus familiaris ILVBL; Cryptococcus deneoformans JEC21 ILV2; Deinococcus radiodurans R1 = ATCC 13939 = DSM 20539 DR_1516; Escherichia coli K-12 ilvB; Methanocaldococcus jannaschii DSM 2661 ilvB, MJ0663; Methanosarcina acetivorans C2A MA_3792, MA_1354, MA_1958; Mus musculus Hacl2; Mycobacterium tuberculosis H37Rv ilvB1, ilvG; Oryza sativa Japonica Group ALS1; Pan troglodytes ILVBL; Pseudomonas aeruginosa PAO1 ilvI, PA2035, PA4180; Pyrobaculum aerophilum str. IM2 PAE3300; Rattus norvegicus Hacl2; Saccharolobus solfataricus P2 ilvB-2, ilvB-1, ilvB-3, ilvB-5, ilvB-6, ilvB-4; Saccharomyces cerevisiae S288C ILV2; Schizosaccharomyces pombe 972h- ilv1; Streptomyces coelicolor A3(2) SCO2769, ilvB; Thermotoga maritima MSB8 TM_0548
Leads to: step 3

3. State transition
2-aceto-2-hydroxy butyrate + NADPH → NADP + 2,3-dihydroxy-3-methylvalerate
Catalysed by: Ketol-acid reductoisomerase
Where:
  Ketol-acid reductoisomerase: family of Aquifex aeolicus VF5 ilvC; Arabidopsis thaliana At3g58610; Bacillus subtilis subsp. subtilis str. 168 ilvC; Bacteroides thetaiotaomicron VPI-5482 BT_2074; Deinococcus radiodurans R1 = ATCC 13939 = DSM 20539 ilvC; Gloeobacter violaceus PCC 7421 ilvC; Methanosarcina acetivorans C2A ilvC; Neurospora crassa OR74A ilv-2; Rhodopirellula baltica SH 1 ilvC; Saccharomyces cerevisiae S288C ILV5; Schizosaccharomyces pombe 972h- ilv5; Streptomyces coelicolor A3(2) ilvC2, ilvC1; Thermotoga maritima MSB8 ilvC
Leads to: step 4

4. State transition
2,3-dihydroxy-3-methylvalerate → 2-keto-3-methyl-valerate + H2O
Catalysed by: Dihydroxyacid dehydratase
Where:
  Dihydroxyacid dehydratase: family of Aquifex aeolicus VF5 ilvD; Arabidopsis thaliana DHAD; Bacillus subtilis subsp. subtilis str. 168 ilvD; Bacteroides thetaiotaomicron VPI-5482 ilvD; Deinococcus radiodurans R1 = ATCC 13939 = DSM 20539 ilvD; Escherichia coli K-12 yjhG, yagF; Gloeobacter violaceus PCC 7421 ilvD; Leptospira interrogans serovar Lai str. 56601 ilvD; Methanosarcina acetivorans C2A ilvD2, ilvD1; Neurospora crassa OR74A NCU05683, NCU04579; Rhodopirellula baltica SH 1 ilvD; Saccharomyces cerevisiae S288C ILV3; Schizosaccharomyces pombe 972h- SPAC17G8.06c; Streptomyces coelicolor A3(2) ilvD, SCO1888, SCO1176; Thermotoga maritima MSB8 ilvD
Leads to: step 5

5. State transition
2-keto-3-methyl-valerate + glutamate → isoleucine + 2-oxoglutarate
Catalysed by: Branched chain amino acid aminotransferase
Where:
  Branched chain amino acid aminotransferase: family of Homo sapiens BCAT2, BCAT1; Anopheles gambiae 1272265; Aquifex aeolicus VF5 ilvE; Arabidopsis thaliana BCAT4, BCAT7, BCAT6, BCAT3; Bacillus subtilis subsp. subtilis str. 168 ilvE, ilvK; Bos taurus BCAT2, BCAT1; Caenorhabditis briggsae A0AAE9CW11; Caenorhabditis elegans Y44A6D.5, bcat-1; Canis lupus familiaris BCAT1; Deinococcus radiodurans R1 = ATCC 13939 = DSM 20539 DR_1626; Drosophila melanogaster Bcat; Halobacterium salinarum NRC-1 ilvE2; Macaca mulatta BCAT1, BCAT2; Methanocaldococcus jannaschii DSM 2661 ilvE; Methanosarcina acetivorans C2A ilvE; Mus musculus Bcat1, Bcat2; Mycobacterium tuberculosis H37Rv ilvE; Neurospora crassa OR74A NCU04292; Oryza sativa Japonica Group Os05g0558400; Pseudomonas aeruginosa PAO1 ilvE; Pyrobaculum aerophilum str. IM2 ilvE; Rattus norvegicus Bcat2, Bcat1; Saccharomyces cerevisiae S288C BAT1, BAT2; Streptomyces coelicolor A3(2) ilvE; Synechocystis sp. PCC 6803 substr. Kazusa ilvE

Participating genes (3): BCAT1, BCAT2, HACL2

These steps make up the pathway: Isoleucine biosynthesis
PANTHER Pathway P02748

The biosynthesis of the amino acid isoleucine, critical to protein synthesis.
Website=www.biocyc.org/Ecoli/Pathways/
Reference: Biochemistry (text) Voet and Voet